Organism: Homo sapiens

Receptors in cell-cell communication lists:
1. CLDN1 (Claudin-1): listed by Cellinker (via LIANA)
2. CLDN2 (Claudin-2): listed by Cellinker (via LIANA)
3. CLDN3 (Claudin-3): listed by Cellinker (via LIANA)
4. CLDN4 (Claudin-4): listed by Cellinker (via LIANA)
5. CLDN5 (Claudin-5): listed by Cellinker (via LIANA)
6. CLDN6 (Claudin-6): listed by Cellinker (via LIANA)
7. CLDN7 (Claudin-7): listed by Cellinker (via LIANA)
8. CLDN8 (Claudin-8): listed by Cellinker (via LIANA)
9. F11R (Junctional adhesion molecule A): listed by Cellinker (via LIANA)

Ligand: TJP3
Protein name: Tight junction protein ZO-3